Caption: Proposed biosynthetic pathway for TA (1). Isolated and structurally characterized compounds are boxed.
Paper: Molecular Genetic Characterization of Terreic Acid Pathway in Aspergillus terreus. Chun-Jun Guo, et al. Org Lett. 2014 Oct 17;16(20):5250-5253. PMC4201328, F3
Pathway figure: Proposed biosynthetic pathway for TA (1)
